Pathway figure: Adaptation Strategies to Improve the Resistance of Oilseed Crops to Heat Stress Under a Changing Climate: An Overview
Paper: Adaptation Strategies to Improve the Resistance of Oilseed Crops to Heat Stress Under a Changing Climate: An Overview. Muhammad Ahmad, et al. Front Plant Sci. 2021;12:767150. PMC8714756, F5
Candidate Homo sapiens genes, from OCR of the figure and alias matching: ABI1, SNRK, ABI3

Caption: ABA signaling pathway in oilseed crops.
